SYDE1 (Homo sapiens): relations recorded in Comparative Toxicogenomics Database
This database curates links between chemicals and genes. Its gene-to-gene pairs are inferred by rule, often only because both genes are linked to the same chemical, so the cited papers may not show a direct effect.

SYDE1 has its expression controlled by NOG [PMID 27188386]; TGFB1 [PMID 30165855].
SYDE1 is affected by 17beta-estradiol [PMID 30165855]; Arsenic [PMID 32525701]; FR900359 [PMID 37730182]; N(alpha)-methyl-L-tryptophan [PMID 31054353]; S-(1,2-dichlorovinyl)-L-cysteine [PMID 35811015]; Vitamin E [PMID 19244175]; aflatoxin B1 [PMID 22100608]; benzo[a]pyrene [PMID 21839799, 27901495, 32234424]; beta-naphthoflavone [PMID 32858204]; cadmium dichloride [PMID 26472689]; calcitriol [PMID 16002434]; cisplatin [PMID 27392435]; coumarin [PMID 35688186]; dorsomorphin [PMID 27188386]; doxorubicin [PMID 29803840]; fonofos [PMID 22847954]; hydroquinone O-beta-D-glucopyranoside [PMID 17103032]; leflunomide [PMID 28988120]; paracetamol [PMID 29067470]; parathion [PMID 22847954]; silicon dioxide [PMID 34973136]; sulindac sulfide [PMID 12734198]; temozolomide [PMID 31758290]; terbufos [PMID 22847954]; urethane [PMID 28818685].
SYDE1 is affected by valproic acid [PMID 23179753, 25979313, 26272509, 27188386, 29154799].